Relations of Homo sapiens PPP1R7 in PhosphoSitePlus, through Pathway Commons

PPP1R7 has its phosphorylation controlled by PLK1 [PMID 17081983, 18318008, 19413330, 19651622, 20068231, 20164059 and 24 more].